Molybdopterin biosynthesis in Jannaschia sp. (strain CCS1)

Class: Cofactor biosynthesis

Member: Cyclic pyranopterin monophosphate synthase, gene moaC (Jann_1876), UniProt Q28R69, EC 4.6.1.17
  (8S)-3',8-cyclo-7,8-dihydroguanosine 5'-triphosphate = cyclic pyranopterin phosphate + diphosphate [RHEA:49580]
  Function: Catalyzes the conversion of (8S)-3',8-cyclo-7,8-dihydroguanosine 5'-triphosphate to cyclic pyranopterin monophosphate (cPMP).
  Evidence for the pathway: by sequence model
